Target: KIAA1328
Organism: Homo sapiens
Identifier: Q86T90
Protein name: Protein hinderin

Regulation collected from pathway and interaction resources:
1. Binding partners, no direction known: APC [HINT, SPIKE; PMID 33961781, 20936779]; ZGPAT [HuRI, IntAct; PMID 32296183]

Intercellular roles and location: intracellular